Automatic matches of the figure's words to Homo sapiens gene names (unchecked): TG, TSHR, DIO3, DIO1, DIO2, TH, TPO, TTR

Caption: Overview of the main proteins involved in the thyroid hormone pathway and their atomic structures. Proteins involved in the synthesis (a), transport (b) and regulation/action (c) of thyroid hormones (TH). Protein Data Bank (PDB) identifiers are provided in red. White squares indicate unresolved protein moieties. Question marks indicate poorly understood mechanisms or structures. Inset in a): Schematic representation of a thyroid follicle. TSHR: TSH receptor, NIS: sodium/iodide symporter, Pnd: pendrin, TG: thyroglobulin, DUOX: dual oxidases, TPO: thyroperoxidase, Dehal1: iodo-tyrosine deiodinase, MCT8: monocarboxylate transporter 8, TBG: thyroxine-binding globulin, TTR: transthyretin, DIO: deiodinase, THR: thyroid hormone receptors.
Paper: Cryo-EM: A new dawn in thyroid biology. Francesca Coscia, et al. Mol Cell Endocrinol. 2021 Jul 1;531:111309. PMC8316605, F2
Pathway figure: Cryo-EM: A new dawn in thyroid biology
